RHEA:41336: (5Z,8Z,11Z,14Z)-eicosatetraenoate + O2 = (12R)-hydroperoxy-(5Z,8Z,10E,14Z)-eicosatetraenoate

Left side:
- (5Z,8Z,11Z,14Z)-eicosatetraenoate [arachidonate]: CHEBI:32395; formula C20H31O2, charge -1; SMILES CCCCC/C=C\C/C=C\C/C=C\C/C=C\CCCC(=O)[O-]
- O2 [dioxygen]: CHEBI:15379; formula O2, charge 0; SMILES O=O
Right side:
- (12R)-hydroperoxy-(5Z,8Z,10E,14Z)-eicosatetraenoate [12(R)-HPETE(1−)]: CHEBI:75230; formula C20H31O4, charge -1; SMILES CCCCC/C=C\C[C@H](/C=C/C=C\C/C=C\CCCC(=O)[O-])OO
Reaction SMILES (left to right): CCCCC/C=C\C/C=C\C/C=C\C/C=C\CCCC(=O)[O-].O=O>>CCCCC/C=C\C[C@H](/C=C/C=C\C/C=C\CCCC(=O)[O-])OO
Status: approved, chemically balanced.
Gene Ontology function: GO:0106237 arachidonate 12(R)-lipoxygenase activity
Cross-references: Reactome R-HSA-2161950.4

Enzymes curated in Swiss-Prot (3 proteins, 3 organisms):
- Homo sapiens (Human): ALOX12B, Arachidonate 12-lipoxygenase, 12R-type (O75342; physiological direction left-to-right; experimental; PMID:9618483, PMID:9837935)
- Rattus norvegicus (Rat): Alox12b, Arachidonate 12-lipoxygenase, 12R-type (Q2KMM4; physiological direction left-to-right; experimental; PMID:23382512)
- Mus musculus (Mouse): Alox12b, Arachidonate 12-lipoxygenase, 12R-type (O70582; physiological direction left-to-right; by similarity)

Literature: PMID:16129665, PMID:9837935, PMID:21558561, PMID:23382512, PMID:9618483
